Pathway figure: Allosteric inhibition of MTHFR prevents futile SAM cycling and maintains nucleotide pools in one-carbon metabolism
Paper: Allosteric inhibition of MTHFR prevents futile SAM cycling and maintains nucleotide pools in one-carbon metabolism. Muskan Bhatia, et al. J Biol Chem. 2020 Nov 20;295(47):16037-16057. PMC7681022, F1
Candidate Homo sapiens genes, from OCR of the figure and alias matching: TYMS, GART, MTHFR, HLA-DRB1

Caption: MTHFR, a critical branch point of one-carbon metabolism. A, one-carbon metabolism encompasses the folate cycle, methionine cycle, and transsulfuration pathway. The folate cycle plays a crucial role in nucleotide biosynthesis (purines and thymidine) and redox balance (by utilization and production of NADPH at various steps). Folate metabolism is linked to the methionine cycle via 5-CH3THF, a folate intermediate synthesized by the activity of the MTHFR enzyme. MS remethylates homocysteine to methionine by expending 5-CH3THF, which enters the methionine cycle. The methionine cycle, in addition to providing methionine for protein translation, is the major source of SAM, the cellular methylation currency. SAM also yields polyamines via the methionine salvage pathway or enters the transsulfuration pathway via hydrolysis of SAH to homocysteine. The transsulfuration pathway synthesizes GSH via a series of steps. GSH is the major anti-oxidant moiety in the cell. SHMT, serine hydroxyl methyltransferase; TYMS, thymidine synthase; GART, glycinamide ribonucleotide transformylase; AICART, aminoimidazolecarboxamide ribonucleotide formyltransferase. B, schematic representation of eukaryotic MTHFR. Shown is the domain organization of the yeast MTHFR, Met13p, with ∼300-amino acid-long catalytic domain at the N terminus and an equally large regulatory domain at the C terminus.
